Reaction class: C1c-C1y:C6a+*-*+C1y:C1a+C5a-C1a+C1y; C5a-C1y:S2a+*-*+C1y:C1c+O5a-C1y+O1a
KEGG reaction class RC02826 (atom-type changes at the reaction centre, the different atoms and the matched atoms)

Substrate-product pairs:
(S)-Methylmalonyl-CoA / 6-Deoxyerythronolide B
Methylmalonyl-CoA / 8,8a-Deoxyoleandolide

Reactions:
Propanoyl-CoA + 6 (S)-Methylmalonyl-CoA + 6 NADPH + 6 H+ <=> 6-Deoxyerythronolide B + 7 CoA + 6 CO2 + H2O + 6 NADP+ (R00918)
Malonyl-CoA + 6 Methylmalonyl-CoA + 6 NADPH + 6 H+ <=> 8,8a-Deoxyoleandolide + 7 CoA + 7 CO2 + H2O + 6 NADP+ (R06453)

Pathways:
Biosynthesis of 12-, 14- and 16-membered macrolides (rn00522)
Metabolic pathways (rn01100)
Biosynthesis of secondary metabolites (rn01110)

Orthologs:
6-deoxyerythronolide-B synthase EryAI [EC:2.3.1.94] (K10817)
8,8a-deoxyoleandolide synthase 1 (K16007)
6-deoxyerythronolide B synthase EryAII [EC:2.3.1.94] (K24563)
6-deoxyerythronolide B synthase EryAIII [EC:2.3.1.94] (K24564)
8,8a-deoxyoleandolide synthase 2 (K24565)
8,8a-deoxyoleandolide synthase 3 (K24566)
